Synthesis of 15-eicosatetraenoic acid derivatives

Organism: Homo sapiens
Source: Reactome R-HSA-2142770; GO: lipoxygenase pathway (GO:0019372)

The 15-eicosatetraenoates: 15-hydroperoxy-eicosatetraenoate (15-HpETE), 15-hydroxyeicosatetraenoate (15-HETE) and 15-oxo-eicosatetraenoate (15-oxoETE) are formed after the initial step of arachidonate oxidation by the arachidonate 15-lipoxygenases (ALOX15 and ALOX15B) (Buczynski et al. 2009, Vance & Vance 2008).
PMID: 19244215

Parent pathway: Arachidonate metabolism

Steps, following the curated links (steps without a link are placed after those that make their inputs):

Step 1: Arachidonate is oxidised to 15S-HpETE by ALOX15/15B
Reaction: AA + O2 → 15S-HpETE
Compartment: cytosol
Catalysed by: ALOX15/15B, arachidonate 15-lipoxygenase activity (EC 1.13.11.33)
Arachidonate 15-lipoxygenase (ALOX15) (Gulliksson et al. 2007, Kuhn et al. 1993, Izumi et al. 1991) and arachidonate 15-lipoxygenase B (ALOX15B) (Tang et al. 2002, Wecksler et al. 2008) are lipid peroxidising enzymes mainly expressed in airway epithelial cells, eosinophils, reticulocytes and in macrophages. They insert molecular oxygen at C-6 from the omega-end of arachidonate with formation of the unstable intermediate 15S-hydroperoxyeicosatetraenoic acid (15S-HpETE) which can be further converted, enzymatically or non-enzymatically, to 15S-hydroxyeicosatetraenoic acid (15S-HETE).
Where:
  AA = arachidonate
  ALOX15/15B = any of ALOX15:Fe2+, ALOX15B:Fe2+
  ALOX15:Fe2+ = complex of ALOX15, Fe2+
  ALOX15B:Fe2+ = complex of ALOX15B, Fe2+
PMID: 11839751, 18570379, 1662607, 17662651, 8334154
Follows, from another pathway: SLC27A1 transports arachidonate across the ER membrane (in Arachidonate metabolism)
Next: step 2
Leads on, in another pathway, to: ALOX5 oxidises 15S-HpETE to LXA4/B4 (in Biosynthesis of Lipoxins (LX))

Step 2: 15S-HpETE is reduced to 15S-HETE by GPX1/2/4
Reaction: 15S-HpETE + 2 GSH → 15S-HETE + GSSG + H2O
Compartment: cytosol
Catalysed by: GPX1/2/4, glutathione peroxidase activity (EC 1.11.1.9)
Glutathione peroxidases (GPXs) in human platelets (either GPX1, GPX2, or GPX4 are present in the cytosol) are involved in reducing 15S-hydroperoxyeicosatetraenoic acid (15S-HpETE) to 15S-hydroxyeicosatetraenoic acid (15S-HETE) (Hill et al. 1989).
Where:
  GSH = glutathionate(1-)
  GSSG = glutathione disulfide(2-)
  GPX1/2/4 = any of GPX1 tetramer, GPX2 tetramer, L-selenocysteine-residue-GPX4(?-197)
  GPX1 tetramer = complex of 4 L-selenocysteine residue-GPX1
  L-selenocysteine residue-GPX1: with L-selenocysteine residue at 49
  GPX2 tetramer = complex of 4 L-selenocysteine-residue-GPX2
  L-selenocysteine-residue-GPX2: with L-selenocysteine residue at 40
  L-selenocysteine-residue-GPX4(?-197): with L-selenocysteine residue at 73
PMID: 2501828
Next: step 3

Step 3: 15S-HETE is oxidised to 15-oxoETE by 15-HEDH
Reaction: 15S-HETE + NAD(P)+ → NAD(P)H + 15-oxoETE + H+
Compartment: cytosol
Catalysed by: 15-HEDH, 15-hydroxyicosatetraenoate dehydrogenase activity (EC 1.1.1.232)
A 15-hydroxy-eicosatetraenoic acid dehydrogenase (15-HEDH) oxidises 15S-hydroxyeicosatetraenoic acid (15S-HETE) to 15-oxo-eicosatetraenoic acid (15-oxoETE) (Gulliksson et al. 2007). The actual human 15-HEDH has yet to be cloned.
Where:
  NAD(P)+ = any of NAD, NADP+
  NAD(P)H = any of NADH, NADPH
PMID: 17662651

Step 4: Arachidonate is oxidised to 15R-HETE by Acetyl-PTGS2
Reaction: NADPH + AA + O2 + H+ → 15R-HETE + H2O + NADP+
Compartment: cytosol
Catalysed by: Ac-PTGS2 dimer [endoplasmic reticulum membrane], oxidoreductase activity, acting on single donors with incorporation of molecular oxygen (active unit: Ac-PTGS2) (EC 1.13)
Aspirin acetylates the cyclooxygenase, prostaglandin G/H synthase 2 (PTGS2) aka COX2. The acetylated PTGS2 triggers the formation of 15R-hydroxyeicosatetraenoate (15R-HETE) from arachidonate (Claria & Serhan 1995).
Where:
  Ac-PTGS2 dimer = complex of Ac-PTGS2, heme b, PTGS2
  Ac-PTGS2: with O-acetyl-L-serine at 516
PMID: 7568157
Follows, from another pathway: SLC27A1 transports arachidonate across the ER membrane (in Arachidonate metabolism); ASA- acetylates PTGS2 (in Synthesis of Prostaglandins (PG) and Thromboxanes (TX))
Leads on, in another pathway, to: ALOX5 oxidises 15R-HETE to 15epi-LXA4/B4 (in Biosynthesis of Lipoxins (LX))

Participating genes (6): ALOX15, ALOX15B, GPX1, GPX2, GPX4, PTGS2